iY75_1357: Nucleotide Salvage Pathway
Organism: Escherichia coli str. K-12 substr. W3110
140 reactions and 77 genes.

1. 2',3'-cyclic-nucleotide phosphodiesterase (CMP) (periplasm), EC 3.1.4.16
   2',3'-Cyclic CMP + H2O -> 3 CMP + H+  (periplasm)
   Genes: cpdB

2. 3'-nucleotidase (CMP) (periplasm), EC 3.1.3.6
   3 CMP + H2O -> Cytidine + Phosphate  (periplasm)
   Genes: cpdB

3. 2',3'-cyclic-nucleotide phosphodiesterase (AMP) (periplasm), EC 3.1.4.16
   2',3'-Cyclic AMP + H2O -> 3 AMP + H+  (periplasm)
   Genes: cpdB

4. 3'-nucleotidase (AMP) (periplasm), EC 3.1.3.6
   3 AMP + H2O -> Adenosine + Phosphate  (periplasm)
   Genes: cpdB

5. 2',3'-cyclic-nucleotide phosphodiesterase (GMP) (periplasm), EC 3.1.4.16
   2',3'-Cyclic GMP + H2O -> Guanosine 3 phosphate + H+  (periplasm)
   Genes: cpdB

6. 3'-nucleotidase (GMP) (periplasm), EC 3.1.3.6
   Guanosine 3 phosphate + H2O -> Guanosine + Phosphate  (periplasm)
   Genes: cpdB

7. 2',3'-cyclic-nucleotide phosphodiesterase (UMP) (periplasm), EC 3.1.4.16
   2',3'-Cyclic UMP + H2O -> 3 UMP + H+  (periplasm)
   Genes: cpdB

8. 3'-nucleotidase (UMP) (periplasm), EC 3.1.3.6
   3 UMP + H2O -> Phosphate + Uridine  (periplasm)
   Genes: cpdB

9. Adentylate kinase (GTP), EC 2.7.4.10, 2.7.4.4
   AMP + GTP <-> ADP + GDP  (cytosol)
   Genes: adk

10. Adenylate kinase, EC 2.7.4.3
   AMP + ATP <-> 2 ADP  (cytosol)
   Genes: adk

11. Adenylate cyclase, EC 4.6.1.1
   ATP -> CAMP + Diphosphate  (cytosol)
   Genes: cyaA

12. 3',5'-cyclic-nucleotide phosphodiesterase, EC 3.1.4.53, 3.1.4.17
   CAMP + H2O -> AMP + H+  (cytosol)
   Genes: Y7U_RS07820

13. ADPribose diphosphatase, EC 3.6.1.13
   ADPribose + H2O -> AMP + 2 H+ + Alpha-D-Ribose 5-phosphate  (cytosol)
   Genes: nudE or nudF

14. ATP amine hydrolysis (spontaneous), EC 3.5.4.17, 3.5.4.18
   ATP + H2O + H+ -> ITP + Ammonium  (cytosol)
   Genes: none (spontaneous)

15. Adentylate kinase (ITP)
   AMP + ITP <-> ADP + IDP  (cytosol)
   Genes: adk

16. Nucleoside triphosphate pyrophosphorylase (itp), EC 3.6.1.8, 3.6.1.-, 3.6.1.9
   H2O + ITP -> H+ + IMP + Diphosphate  (cytosol)
   Genes: Y7U_RS15325

17. 5'-nucleotidase (IMP), EC 3.1.3.5, 3.1.3.99
   H2O + IMP -> Inosine + Phosphate  (cytosol)
   Genes: surE

18. Inosine hydrolase, EC 3.2.2.8, 3.2.2.2, 3.2.2.1
   H2O + Inosine -> Hypoxanthine + D-Ribose  (cytosol)
   Genes: Y7U_RS00145

19. Hypoxanthine phosphoribosyltransferase (Hypoxanthine), EC 2.4.2.8
   Hypoxanthine + 5-Phospho-alpha-D-ribose 1-diphosphate -> IMP + Diphosphate  (cytosol)
   Genes: Y7U_RS01215 or Y7U_RS00635

20. Hypoxanthine dehydrogenase, EC 1.17.1.4
   H2O + Hypoxanthine + NAD+ -> H+ + NADH + Xanthine  (cytosol)
   Genes: Y7U_RS14890 and Y7U_RS14895 and Y7U_RS14900

21. Purine-nucleoside phosphorylase (Xanthosine), EC 2.4.2.1, 2.4.2.-
   Phosphate + Xanthosine <-> Alpha-D-Ribose 1-phosphate + Xanthine  (cytosol)
   Genes: Y7U_RS12595

22. Purine-nucleoside phosphorylase (Adenosine), EC 2.4.2.1
   Adenosine + Phosphate <-> Adenine + Alpha-D-Ribose 1-phosphate  (cytosol)
   Genes: deoD

23. Adenine deaminase, EC 3.5.4.2
   Adenine + H2O + H+ -> Hypoxanthine + Ammonium  (cytosol)
   Genes: Y7U_RS18775

24. Purine-nucleoside phosphorylase (Inosine), EC 2.4.2.15, 2.4.2.1
   Inosine + Phosphate <-> Hypoxanthine + Alpha-D-Ribose 1-phosphate  (cytosol)
   Genes: Y7U_RS12595 or deoD

25. Purine-nucleoside phosphorylase (Deoxyinosine), EC 2.4.2.1, 2.4.2.4
   Deoxyinosine + Phosphate <-> 2-Deoxy-D-ribose 1-phosphate + Hypoxanthine  (cytosol)
   Genes: Y7U_RS12595 or deoD

26. Deoxyuridine phosphorylase, EC 2.4.2.3, 2.4.2.1, 2.4.2.4, 2.4.2.2
   Deoxyuridine + Phosphate <-> 2-Deoxy-D-ribose 1-phosphate + Uracil  (cytosol)
   Genes: Y7U_RS22845 or deoD

27. Purine-nucleoside phosphorylase (Deoxyadenosine), EC 2.4.2.1
   Deoxyadenosine + Phosphate <-> 2-Deoxy-D-ribose 1-phosphate + Adenine  (cytosol)
   Genes: deoD

28. Purine-nucleoside phosphorylase (Deoxyguanosine), EC 2.4.2.1, 2.4.2.4
   Deoxyguanosine + Phosphate <-> 2-Deoxy-D-ribose 1-phosphate + Guanine  (cytosol)
   Genes: Y7U_RS12595 or deoD

29. Thymidine phosphorylase, EC 2.4.2.4, 2.4.2.2
   Phosphate + Thymidine <-> 2-Deoxy-D-ribose 1-phosphate + Thymine  (cytosol)
   Genes: Y7U_RS22845

30. Guanine deaminase, EC 3.5.4.3
   Guanine + H2O + H+ -> Ammonium + Xanthine  (cytosol)
   Genes: Y7U_RS14975

31. Xanthine phosphoribosyltransferase, EC 2.4.2.8, 2.4.2.22
   5-Phospho-alpha-D-ribose 1-diphosphate + Xanthine -> Diphosphate + Xanthosine 5'-phosphate  (cytosol)
   Genes: Y7U_RS01215

32. 5'-nucleotidase (XMP), EC 3.1.3.5
   H2O + Xanthosine 5'-phosphate -> Phosphate + Xanthosine  (cytosol)
   Genes: surE

33. Xanthosine hydrolase, EC 3.2.2.1
   H2O + Xanthosine -> D-Ribose + Xanthine  (cytosol)
   Genes: Y7U_RS00145

34. Xanthine dehydrogenase, EC 1.17.1.4
   H2O + NAD+ + Xanthine -> H+ + NADH + Urate  (cytosol)
   Genes: Y7U_RS14890 and Y7U_RS14895 and Y7U_RS14900

35. Guanine phosphoribosyltransferase, EC 2.4.2.8, 2.4.2.7, 2.4.2.22
   Guanine + 5-Phospho-alpha-D-ribose 1-diphosphate -> GMP + Diphosphate  (cytosol)
   Genes: Y7U_RS01215 or Y7U_RS00635

36. Guanylate kinase (GMP:ATP), EC 2.7.4.8
   ATP + GMP <-> ADP + GDP  (cytosol)
   Genes: gmk

37. 5'-nucleotidase (GMP), EC 3.1.3.5
   GMP + H2O -> Guanosine + Phosphate  (cytosol)
   Genes: surE

38. Guanosine kinase, EC 2.7.1.73
   ATP + Guanosine -> ADP + GMP + H+  (cytosol)
   Genes: Y7U_RS02455

39. Purine-nucleoside phosphorylase (Guanosine), EC 2.4.2.15, 2.4.2.1
   Guanosine + Phosphate <-> Guanine + Alpha-D-Ribose 1-phosphate  (cytosol)
   Genes: Y7U_RS12595 or deoD

40. Pyrimidine-nucleoside phosphorylase (uracil), EC 2.4.2.3, 2.4.2.2
   Phosphate + Uridine <-> Alpha-D-Ribose 1-phosphate + Uracil  (cytosol)
   Genes: Y7U_RS17900

41. Dihydrouracil dehydrogenase (NAD), EC 1.3.1.1
   5,6-dihydrouracil + NAD+ <-> H+ + NADH + Uracil  (cytosol)
   Genes: Y7U_RS11215 and Y7U_RS11210

42. Pyrimidine oxygenase
   H+ + NADH + O2 + Uracil -> NAD+ + Ureidoacrylate peracid  (cytosol)
   Genes: Y7U_RS05270 and Y7U_RS05245

43. Peroxyureidoacrylate hydrolase, EC 3.5.1.110
   H2O + Ureidoacrylate peracid -> Carbamate + H+ + Peroxyaminoacrylate  (cytosol)
   Genes: Y7U_RS05265

44. Carbamate deaminase, EC 4.2.1.104, 3.5.1.110
   Carbamate + 2 H+ -> CO2 + Ammonium  (cytosol)
   Genes: none (spontaneous)

45. Peroxyaminoacrylate reductase
   NADH + Peroxyaminoacrylate -> 3-Aminoacrylate + H2O + NAD+  (cytosol)
   Genes: Y7U_RS05260

46. 3-aminoacrylate hydrolase, EC 3.5.1.-
   3-Aminoacrylate + H2O + H+ -> Malonate semialdehyde + Ammonium  (cytosol)
   Genes: Y7U_RS05255

47. Malonic semialdehyde reductase, EC 1.1.1.298, 1.1.1.-
   H+ + Malonate semialdehyde + NADPH -> 3-Hydroxypropanoate + NADP+  (cytosol)
   Genes: Y7U_RS05250 or Y7U_RS08085

48. Uracil phosphoribosyltransferase, EC 2.4.2.9
   5-Phospho-alpha-D-ribose 1-diphosphate + Uracil -> Diphosphate + UMP  (cytosol)
   Genes: upp

49. 5'-nucleotidase (UMP), EC 3.1.3.5
   H2O + UMP -> Phosphate + Uridine  (cytosol)
   Genes: surE or Y7U_RS22795

50. Uridine kinase (GTP:Uridine), EC 2.7.1.48
   GTP + Uridine -> GDP + H+ + UMP  (cytosol)
   Genes: Y7U_RS10795

51. UMP kinase, EC 2.7.4.4, 2.7.4.22, 2.7.4.14
   ATP + UMP <-> ADP + UDP  (cytosol)
   Genes: cmk or Y7U_RS00865

52. Adenine phosphoribosyltransferase, EC 2.4.2.8, 2.4.2.7
   Adenine + 5-Phospho-alpha-D-ribose 1-diphosphate -> AMP + Diphosphate  (cytosol)
   Genes: Y7U_RS02415

53. Insosine kinase, EC 2.7.1.73
   ATP + Inosine -> ADP + H+ + IMP  (cytosol)
   Genes: Y7U_RS02455

54. Nucleoside-triphosphatase (ITP), EC 3.6.1.5
   H2O + ITP -> H+ + IDP + Phosphate  (cytosol)
   Genes: Y7U_RS21655 or yjjX

55. AMP nucleosidase, EC 3.2.2.4
   AMP + H2O -> Adenine + Alpha-D-Ribose 5-phosphate  (cytosol)
   Genes: Y7U_RS10365

56. Ap5A hydrolase, EC 3.6.1.61
   P1,P5-Bis(5'-adenosyl) pentaphosphate + H2O -> ADP + ATP + 2 H+  (cytosol)
   Genes: apaH

57. Ap4A synthetase, EC 2.7.7
   2 ATP + H+ -> P1,P4-Bis(5'-adenosyl) tetraphosphate + Diphosphate  (cytosol)
   Genes: lysS

58. Ap4A hydrolase, EC 3.6.1.41
   P1,P4-Bis(5'-adenosyl) tetraphosphate + H2O -> 2 ADP + 2 H+  (cytosol)
   Genes: apaH

59. CMP nucleosidase, EC 3.2.2.10
   CMP + H2O -> Cytosine + Alpha-D-Ribose 5-phosphate  (cytosol)

60. Cytosine deaminase, EC 3.5.4.1
   Cytosine + H2O + H+ -> Ammonium + Uracil  (cytosol)
   Genes: Y7U_RS01740

61. Gp4G hydrolase
   P1,P4-Bis(5'-guanosyl) tetraphosphate + H2O -> 2 GDP + 2 H+  (cytosol)
   Genes: apaH

62. GTP amine hydrolysis (spontaneous)
   GTP + H2O + H+ -> Ammonium + XTP  (cytosol)
   Genes: none (spontaneous)

63. Nucleoside triphosphate pyrophosphorylase (xtp), EC 3.6.1.66, 3.6.1.-
   H2O + XTP -> H+ + Diphosphate + Xanthosine 5'-phosphate  (cytosol)
   Genes: Y7U_RS15325

64. Nucleoside-triphosphatase (XTP), EC 3.6.1
   H2O + XTP -> H+ + Phosphate + XDP  (cytosol)
   Genes: yjjX

65. Guanylate cyclase, EC 4.6.1.2, 4.6.1.1
   GTP -> 3',5'-Cyclic GMP + Diphosphate  (cytosol)

66. 3',5'-cyclic-nucleotide phosphodiesterase, EC 3.1.4.35, 3.1.4.17
   3',5'-Cyclic GMP + H2O -> GMP + H+  (cytosol)
   Genes: Y7U_RS07820

67. Nicotinate-nucleotide adenylyltransferase, EC 2.7.7.18, 2.7.7.1
   ATP + H+ + Nicotinate D-ribonucleotide <-> Deamino-NAD+ + Diphosphate  (cytosol)
   Genes: Y7U_RS03330

68. Nucleoside triphosphate pyrophosphorylase (gtp), EC 3.6.1.8, 3.6.1.-, 3.6.1.9
   GTP + H2O -> GMP + H+ + Diphosphate  (cytosol)
   Genes: Y7U_RS00505 or mazG

69. 5'-nucleotidase (dCMP), EC 3.1.3.5, 3.1.3.89
   DCMP + H2O -> Deoxycytidine + Phosphate  (periplasm)
   Genes: ushA or aphA

70. 5'-nucleotidase (CMP), EC 3.1.3.5, 3.1.3.91
   CMP + H2O -> Cytidine + Phosphate  (cytosol)
   Genes: surE

71. Cytidine deaminase, EC 3.5.4.5
   Cytidine + H2O + H+ -> Ammonium + Uridine  (cytosol)
   Genes: Y7U_RS11195

72. Cytidine kinase (GTP), EC 2.7.1.48, 2.7.1.213
   Cytidine + GTP -> CMP + GDP + H+  (cytosol)
   Genes: Y7U_RS10795

73. 5'-nucleotidase (CMP), EC 3.1.3.5, 3.1.3.91
   CMP + H2O -> Cytidine + Phosphate  (periplasm)
   Genes: ushA or aphA

74. 5'-nucleotidase (AMP), EC 3.1.3.5
   AMP + H2O -> Adenosine + Phosphate  (cytosol)
   Genes: surE

75. Adenosine deaminase, EC 3.5.4.4
   Adenosine + H2O + H+ -> Inosine + Ammonium  (cytosol)
   Genes: Y7U_RS08505

76. Adenosine kinase, EC 2.7.1.74, 2.7.1.20
   Adenosine + ATP -> ADP + AMP + H+  (cytosol)
   Genes: adk

77. Nucleoside-triphosphatase (GTP), EC 3.6.1.5, 3.6.5.5, 3.6.1.15, 3.6.5.3, 3.6.5.1, 3.6.5.2, 3.6.5.6, 3.6.5.4
   GTP + H2O -> GDP + H+ + Phosphate  (cytosol)
   Genes: Y7U_RS21655

78. Nucleoside-triphosphatase (GTP) (periplasm), EC 3.6.1.5, 3.6.5.5, 3.6.1.15, 3.6.5.3, 3.6.5.1, 3.6.5.2, 3.6.5.6, 3.6.5.4
   GTP + H2O -> GDP + H+ + Phosphate  (periplasm)
   Genes: Y7U_RS05095

79. Nucleoside triphosphate pyrophosphorylase (atp), EC 3.6.1.8, 3.6.1.9
   ATP + H2O -> AMP + H+ + Diphosphate  (cytosol)
   Genes: mazG

80. Nucleoside triphosphate tripolyhydrolase
   GTP + H2O -> Guanosine + Inorganic triphosphate  (cytosol)
   Genes: dgt

81. Nucleoside-diphosphate kinase (ATP:GDP), EC 2.7.4.6
   ATP + GDP <-> ADP + GTP  (cytosol)
   Genes: adk or Y7U_RS13130

82. Nucleoside-diphosphate kinase (ATP:UDP), EC 2.7.4.6
   ATP + UDP <-> ADP + UTP  (cytosol)
   Genes: adk or Y7U_RS13130

83. Nucleoside triphosphate pyrophosphorylase (utp), EC 3.6.1.8, 3.6.1.9
   H2O + UTP -> H+ + Diphosphate + UMP  (cytosol)
   Genes: mazG

84. Ribonucleoside-triphosphate reductase (UTP) (flavodoxin)
   2 Flavodoxin reduced + 2 H+ + UTP -> DUTP + 2 Flavodoxin semi oxidized + H2O  (cytosol)
   Genes: (Y7U_RS03545 and Y7U_RS17420 and Y7U_RS22040 and Y7U_RS22035) or (Y7U_RS15040 and Y7U_RS17420 and Y7U_RS22040 and Y7U_RS22035) or (Y7U_RS03545 and Y7U_RS22040) or (Y7U_RS15040 and Y7U_RS22040)

85. DUTP diphosphatase, EC 3.6.1.-, 3.6.1.23, 3.6.1.9
   DUTP + H2O -> DUMP + H+ + Diphosphate  (cytosol)
   Genes: Y7U_RS18915 or Y7U_RS11790

86. 5'-nucleotidase (dUMP), EC 3.1.3.5, 3.1.3.89
   DUMP + H2O -> Deoxyuridine + Phosphate  (cytosol)
   Genes: Y7U_RS12000 or surE or Y7U_RS22795

87. Deoxyuridine kinase (ATP:Deoxyuridine), EC 2.7.1.145, 2.7.1.21
   ATP + Deoxyuridine -> ADP + DUMP + H+  (cytosol)
   Genes: Y7U_RS06465

88. Thymidylate synthase, EC 2.1.1.45
   DUMP + 5,10-Methylenetetrahydrofolate -> 7,8-Dihydrofolate + DTMP  (cytosol)
   Genes: Y7U_RS14685

89. DTMP kinase, EC 2.7.4.13, 2.7.4.12, 2.7.4.9
   ATP + DTMP <-> ADP + DTDP  (cytosol)
   Genes: Y7U_RS05730

90. Nucleoside-diphosphate kinase (ATP:dTDP), EC 2.7.4.6
   ATP + DTDP <-> ADP + DTTP  (cytosol)
   Genes: adk or Y7U_RS13130

91. Nucleoside triphosphate pyrophosphorylase (dttp), EC 3.6.1.19, 3.6.1.9
   DTTP + H2O -> DTMP + H+ + Diphosphate  (cytosol)
   Genes: mazG or Y7U_RS11790

92. 5'-nucleotidase (dTMP), EC 3.1.3.35, 3.1.3.89, 3.1.3.5
   DTMP + H2O -> Phosphate + Thymidine  (cytosol)
   Genes: Y7U_RS12000 or surE or Y7U_RS22795

93. Thymidine kinase (ATP:thymidine), EC 2.7.1.145, 2.7.1.21
   ATP + Thymidine -> ADP + DTMP + H+  (cytosol)
   Genes: Y7U_RS06465

94. Uridylate kinase (dUMP), EC 2.7.4.13, 2.7.4.4, 2.7.4.9
   ATP + DUMP <-> ADP + DUDP  (cytosol)
   Genes: Y7U_RS00865

95. Nucleoside-diphosphate kinase (ATP:dUDP), EC 2.7.4.6
   ATP + DUDP <-> ADP + DUTP  (cytosol)
   Genes: Y7U_RS13130 or adk

96. 5'-nucleotidase (XMP), EC 3.1.3.5
   H2O + Xanthosine 5'-phosphate -> Phosphate + Xanthosine  (periplasm)
   Genes: ushA or aphA

97. Ribonucleoside-triphosphate reductase (ATP) (flavodoxin)
   ATP + 2 Flavodoxin reduced + 2 H+ -> DATP + 2 Flavodoxin semi oxidized + H2O  (cytosol)
   Genes: (Y7U_RS03545 and Y7U_RS17420 and Y7U_RS22040 and Y7U_RS22035) or (Y7U_RS15040 and Y7U_RS17420 and Y7U_RS22040 and Y7U_RS22035) or (Y7U_RS03545 and Y7U_RS22040) or (Y7U_RS15040 and Y7U_RS22040)

98. DATP amine hydrolysis (spontaneous)
   DATP + H2O + H+ -> DITP(4-) + Ammonium  (cytosol)
   Genes: none (spontaneous)

99. Nucleoside triphosphate pyrophosphorylase (ditp), EC 3.6.1.66, 3.6.1.-
   DITP(4-) + H2O -> DIMP C10H12N4O7P + H+ + Diphosphate  (cytosol)
   Genes: Y7U_RS15325

100. 5'-nucleotidase (dIMP)
   DIMP C10H12N4O7P + H2O -> Deoxyinosine + Phosphate  (cytosol)
   Genes: Y7U_RS12000 or surE

101. Nucleoside-triphosphatase (dITP)
   DITP(4-) + H2O -> DIDP; 2'-deoxyinosine-5'-diphosphate(3-) + H+ + Phosphate  (cytosol)
   Genes: yjjX

102. Nucleoside triphosphate pyrophosphorylase (datp), EC 3.6.1.19, 3.6.1.9
   DATP + H2O -> DAMP + H+ + Diphosphate  (cytosol)
   Genes: mazG or nudB

103. Deoxyadenylate kinase, EC 2.7.4.11, 2.7.4.13, 2.7.4.3
   ATP + DAMP <-> ADP + DADP  (cytosol)
   Genes: adk

104. Nucleoside-diphosphate kinase (ATP:dADP), EC 2.7.4.6
   ATP + DADP <-> ADP + DATP  (cytosol)
   Genes: adk or Y7U_RS13130

105. 5'-nucleotidase (dAMP), EC 3.1.3.5, 3.1.3.89
   DAMP + H2O -> Deoxyadenosine + Phosphate  (cytosol)
   Genes: Y7U_RS12000 or surE

106. Deoxyadenosine deaminase, EC 3.5.4.4
   Deoxyadenosine + H2O + H+ -> Deoxyinosine + Ammonium  (cytosol)
   Genes: Y7U_RS08505

107. Ribonucleoside-triphosphate reductase (GTP) (flavodoxin)
   2 Flavodoxin reduced + GTP + 2 H+ -> DGTP + 2 Flavodoxin semi oxidized + H2O  (cytosol)
   Genes: (Y7U_RS03545 and Y7U_RS17420 and Y7U_RS22040 and Y7U_RS22035) or (Y7U_RS15040 and Y7U_RS17420 and Y7U_RS22040 and Y7U_RS22035) or (Y7U_RS03545 and Y7U_RS22040) or (Y7U_RS15040 and Y7U_RS22040)

108. Nucleoside triphosphate pyrophosphorylase (dgtp), EC 3.6.1.-, 3.6.1.19, 3.6.1.9
   DGTP + H2O -> DGMP + H+ + Diphosphate  (cytosol)
   Genes: Y7U_RS00505 or mazG

109. 5'-nucleotidase (dGMP), EC 3.1.3.5, 3.1.3.89
   DGMP + H2O -> Deoxyguanosine + Phosphate  (cytosol)
   Genes: Y7U_RS12000 or surE

110. Deoxyguanylate kinase (dGMP:ATP), EC 2.7.4.13, 2.7.4.12, 2.7.4.8
   ATP + DGMP <-> ADP + DGDP  (cytosol)
   Genes: gmk

111. Nucleoside-diphosphate kinase (ATP:dGDP), EC 2.7.4.6
   ATP + DGDP <-> ADP + DGTP  (cytosol)
   Genes: adk or Y7U_RS13130

112. Nucleoside triphosphate tripolyhydrolase, EC 3.1.5.1
   DGTP + H2O -> Deoxyguanosine + Inorganic triphosphate  (cytosol)
   Genes: dgt

113. Ribonucleoside-diphosphate reductase (UDP), EC 1.17.4.1
   Reduced thioredoxin + UDP -> DUDP + H2O + Oxidized thioredoxin  (cytosol)
   Genes: ((Y7U_RS11700 and Y7U_RS11705) and trxA) or ((Y7U_RS11700 and Y7U_RS11705) and Y7U_RS13480)

114. 5'-nucleotidase (IMP), EC 3.1.3.5, 3.1.3.99
   H2O + IMP -> Inosine + Phosphate  (periplasm)
   Genes: ushA or aphA

115. Ribonucleoside-diphosphate reductase (ADP), EC 1.17.4.1
   ADP + Reduced thioredoxin -> DADP + H2O + Oxidized thioredoxin  (cytosol)
   Genes: ((Y7U_RS11700 and Y7U_RS11705) and Y7U_RS13480) or ((Y7U_RS11700 and Y7U_RS11705) and trxA)

116. Ribonucleoside-diphosphate reductase (GDP), EC 1.17.4.1
   GDP + Reduced thioredoxin -> DGDP + H2O + Oxidized thioredoxin  (cytosol)
   Genes: ((Y7U_RS11700 and Y7U_RS11705) and trxA) or ((Y7U_RS11700 and Y7U_RS11705) and Y7U_RS13480)

117. Ribonucleoside-diphosphate reductase (GDP) (glutaredoxin)
   GDP + Glutaredoxin (reduced) -> DGDP + Glutaredoxin (oxidized) + H2O  (cytosol)
   Genes: (Y7U_RS04410 and (Y7U_RS13910 and Y7U_RS13915)) or (Y7U_RS19065 and (Y7U_RS13910 and Y7U_RS13915)) or (Y7U_RS05560 and (Y7U_RS13910 and Y7U_RS13915)) or (Y7U_RS08670 and (Y7U_RS13910 and Y7U_RS13915))

118. Ribonucleoside-diphosphate reductase (ADP) (glutaredoxin)
   ADP + Glutaredoxin (reduced) -> DADP + Glutaredoxin (oxidized) + H2O  (cytosol)
   Genes: (Y7U_RS05560 and (Y7U_RS13910 and Y7U_RS13915)) or (Y7U_RS19065 and (Y7U_RS13910 and Y7U_RS13915)) or (Y7U_RS08670 and (Y7U_RS13910 and Y7U_RS13915)) or (Y7U_RS04410 and (Y7U_RS13910 and Y7U_RS13915))

119. Ribonucleoside-diphosphate reductase (UDP) (glutaredoxin)
   Glutaredoxin (reduced) + UDP -> DUDP + Glutaredoxin (oxidized) + H2O  (cytosol)
   Genes: (Y7U_RS04410 and (Y7U_RS13910 and Y7U_RS13915)) or (Y7U_RS05560 and (Y7U_RS13910 and Y7U_RS13915)) or (Y7U_RS19065 and (Y7U_RS13910 and Y7U_RS13915)) or (Y7U_RS08670 and (Y7U_RS13910 and Y7U_RS13915))

120. 5'-nucleotidase (dTMP), EC 3.1.3.35, 3.1.3.89, 3.1.3.5
   DTMP + H2O -> Phosphate + Thymidine  (periplasm)
   Genes: ushA or aphA

121. 5'-nucleotidase (dAMP), EC 3.1.3.5, 3.1.3.89
   DAMP + H2O -> Deoxyadenosine + Phosphate  (periplasm)
   Genes: ushA or aphA

122. 5'-nucleotidase (AMP), EC 3.1.3.5
   AMP + H2O -> Adenosine + Phosphate  (periplasm)
   Genes: ushA or aphA

123. 5'-nucleotidase (dGMP), EC 3.1.3.5, 3.1.3.89
   DGMP + H2O -> Deoxyguanosine + Phosphate  (periplasm)
   Genes: ushA or aphA

124. 5'-nucleotidase (GMP), EC 3.1.3.5
   GMP + H2O -> Guanosine + Phosphate  (periplasm)
   Genes: ushA or aphA

125. 5'-nucleotidase (dIMP) (periplasm)
   DIMP C10H12N4O7P + H2O -> Deoxyinosine + Phosphate  (periplasm)
   Genes: ushA or aphA

126. 5'-nucleotidase (dUMP), EC 3.1.3.5, 3.1.3.89
   DUMP + H2O -> Deoxyuridine + Phosphate  (periplasm)
   Genes: ushA or aphA

127. 5'-nucleotidase (UMP), EC 3.1.3.5
   H2O + UMP -> Phosphate + Uridine  (periplasm)
   Genes: ushA or aphA

128. Cytidylate kinase (CMP), EC 2.7.4.25, 2.7.4.14
   ATP + CMP <-> ADP + CDP  (cytosol)
   Genes: cmk

129. Nucleoside-diphosphate kinase (ATP:CDP), EC 2.7.4.6
   ATP + CDP <-> ADP + CTP  (cytosol)
   Genes: Y7U_RS13130 or adk

130. Nucleoside triphosphate pyrophosphorylase (ctp), EC 3.6.1.8, 3.6.1.9, 3.6.1.65
   CTP + H2O -> CMP + H+ + Diphosphate  (cytosol)
   Genes: Y7U_RS09215 or mazG

131. Nucleoside-triphosphatase (CTP), EC 3.6.1.5, 3.6.1.15
   CTP + H2O -> CDP + H+ + Phosphate  (cytosol)
   Genes: Y7U_RS21655

132. Ribonucleoside-diphosphate reductase (CDP), EC 1.17.4.1
   CDP + Reduced thioredoxin -> DCDP + H2O + Oxidized thioredoxin  (cytosol)
   Genes: ((Y7U_RS11700 and Y7U_RS11705) and trxA) or ((Y7U_RS11700 and Y7U_RS11705) and Y7U_RS13480)

133. Nucleoside-diphosphate kinase (ATP:dCDP), EC 2.7.4.6
   ATP + DCDP <-> ADP + DCTP  (cytosol)
   Genes: adk or Y7U_RS13130

134. Nucleoside triphosphate pyrophosphorylase (dctp), EC 3.6.1.9, 3.6.1.12, 3.6.1.65
   DCTP + H2O -> DCMP + H+ + Diphosphate  (cytosol)
   Genes: mazG or Y7U_RS11790 or Y7U_RS09215

135. 5'-nucleotidase (dCMP), EC 3.1.3.5, 3.1.3.89
   DCMP + H2O -> Deoxycytidine + Phosphate  (cytosol)
   Genes: surE or Y7U_RS12000

136. Deoxycytidine deaminase, EC 3.5.4.5
   Deoxycytidine + H2O + H+ -> Deoxyuridine + Ammonium  (cytosol)
   Genes: Y7U_RS11195

137. Cytidylate kinase (dCMP), EC 2.7.4.13, 2.7.4.14, 2.7.4.25
   ATP + DCMP <-> ADP + DCDP  (cytosol)
   Genes: cmk

138. DCTP deaminase, EC 3.5.4.13
   DCTP + H2O + H+ -> DUTP + Ammonium  (cytosol)
   Genes: Y7U_RS10790

139. Ribonucleoside-diphosphate reductase (CDP) (glutaredoxin)
   CDP + Glutaredoxin (reduced) -> DCDP + Glutaredoxin (oxidized) + H2O  (cytosol)
   Genes: (Y7U_RS04410 and (Y7U_RS13910 and Y7U_RS13915)) or (Y7U_RS19065 and (Y7U_RS13910 and Y7U_RS13915)) or (Y7U_RS08670 and (Y7U_RS13910 and Y7U_RS13915)) or (Y7U_RS05560 and (Y7U_RS13910 and Y7U_RS13915))

140. Ribonucleoside-triphosphate reductase (CTP) (flavodoxin)
   CTP + 2 Flavodoxin reduced + 2 H+ -> DCTP + 2 Flavodoxin semi oxidized + H2O  (cytosol)
   Genes: (Y7U_RS03545 and Y7U_RS17420 and Y7U_RS22040 and Y7U_RS22035) or (Y7U_RS15040 and Y7U_RS17420 and Y7U_RS22040 and Y7U_RS22035) or (Y7U_RS03545 and Y7U_RS22040) or (Y7U_RS15040 and Y7U_RS22040)

Genes: cpdB, Y7U_RS05255, Y7U_RS08505, Y7U_RS18775, adk, cyaA, Y7U_RS02415, nudE, nudF, Y7U_RS10365, apaH, lysS, Y7U_RS11195, Y7U_RS05730, Y7U_RS18915, Y7U_RS11790, Y7U_RS11215, Y7U_RS11210, Y7U_RS06465, Y7U_RS22845, deoD, gmk, Y7U_RS02455, Y7U_RS14975, Y7U_RS01215, Y7U_RS00635, Y7U_RS00145, Y7U_RS14890, Y7U_RS14895, Y7U_RS14900, Y7U_RS05250, Y7U_RS08085, Y7U_RS03330, Y7U_RS15325, mazG, Y7U_RS09215, Y7U_RS00505, ushA, aphA, surE, Y7U_RS12000, yjjX, Y7U_RS21655, Y7U_RS22795, Y7U_RS05095, nudB, dgt, Y7U_RS07820, Y7U_RS13130, Y7U_RS17900, Y7U_RS05260, Y7U_RS05270, Y7U_RS05245, Y7U_RS12595, Y7U_RS03545, Y7U_RS17420, Y7U_RS22040, Y7U_RS22035, Y7U_RS15040, Y7U_RS11700, Y7U_RS11705, trxA, Y7U_RS13480, Y7U_RS04410, Y7U_RS13910, Y7U_RS13915, Y7U_RS19065, Y7U_RS05560, Y7U_RS08670, Y7U_RS14685, Y7U_RS10795, cmk, Y7U_RS00865, upp, Y7U_RS05265, Y7U_RS01740, Y7U_RS10790